UMP biosynthesis via salvage pathway in Salmonella newport (strain SL254)

Class: Pyrimidine metabolism

Sub-pathway: UMP from uracil
Step 1 of 1: Uracil phosphoribosyltransferase, gene upp (SNSL254_A2693), UniProt B4T0M7, EC 2.4.2.9
  UMP + diphosphate = 5-phospho-alpha-D-ribose 1-diphosphate + uracil [RHEA:13017]
  Cofactors: Mg(2+)
  Regulation: Allosterically activated by GTP.
  Evidence for the pathway: by sequence model

Sub-pathway: UMP from uridine
Step 1 of 1: Uridine kinase, gene udk (SNSL254_A2305), UniProt B4SXV3, EC 2.7.1.48
  uridine + ATP = UMP + ADP + H(+) [RHEA:16825]
  cytidine + ATP = CMP + ADP + H(+) [RHEA:24674]
  Location: Cytoplasm
  Evidence for the pathway: by sequence model
